# 3-(3-hydroxy-phenyl)propionate hydroxylase
KEGG ortholog K05712
Symbol: mhpA
EC: 1.14.13.127

Reactions catalysed
3-(3-Hydroxyphenyl)propanoic acid + Oxygen + NADH + H+ <=> 3-(2,3-Dihydroxyphenyl)propanoate + H2O + NAD+ (R06786)
trans-3-Hydroxycinnamate + Oxygen + NADH + H+ <=> trans-2,3-Dihydroxycinnamate + H2O + NAD+ (R06787)

Pathways
Phenylalanine metabolism (map00360)
Metabolic pathways (map01100)
Microbial metabolism in diverse environments (map01120)
Degradation of aromatic compounds (map01220)

Modules
Trans-cinnamate degradation, trans-cinnamate => acetyl-CoA (M00545)

Functional classification
Enzymes > 1. Oxidoreductases > 1.14  Acting on paired donors, with incorporation or reduction of molecular oxygen > 1.14.13  With NADH or NADPH as one donor, and incorporation of one atom of oxygen into the other donor > 1.14.13.127  3-(3-hydroxyphenyl)propanoate hydroxylase

Genes in model organisms
Escherichia coli K-12 MG1655: mhpA

Cross-references
COG: COG0654
GO: 0008688

References
Ferrandez A et al. Genetic characterization and expression in heterologous hosts of the 3-(3-hydroxyphenyl)propionate catabolic pathway of Escherichia coli K-12. J Bacteriol 179:2573-81 (1997) PMID:9098055
